Class: enzyme

Ligands:
1. Approved drug: cyclosporin A (inhibitor, inhibition; pKi 7.8; human; PMID 31406003)
2. Approved drug: cyclosporin A (inhibitor, inhibition; pIC50 8.3; human; Inhibition of the phosphatase activity of calcineurin in Jurkat cells.; PMID 1373887)
3. Approved drug: voclosporin (inhibitor, binding; pKd 7.8; human; PMID 21245533)
4. CRV431 (inhibitor, inhibition; pKi 8.9; human; PMID 31406003)
5. CRV431 (inhibitor, inhibition; pIC50 8.6; human; PMID 31406003)
6. Sanglifehrin A (inhibitor, inhibition; pKd 8.5; human; PMID 30074795)
7. Sanglifehrin A (inhibitor, inhibition; pIC50 9.0; human; PMID 11412991)

Target: peptidylprolyl isomerase A
Family: Peptidyl-prolyl cis/trans isomerases
Genes: human PPIA; mouse Ppia; rat Ppia